Reaction catalysed:
- (4R,5S)-dethiobiotin + (sulfur carrier)-SH + 2 reduced [2Fe-2S]-[ferredoxin] + 2 S-adenosyl-L-methionine = (sulfur carrier)-H + biotin + 2 5'-deoxyadenosine + 2 L-methionine + 2 oxidized [2Fe-2S]-[ferredoxin]
Rhea reactions: (4R,5S)-dethiobiotin + (sulfur carrier)-SH + 2 reduced [2Fe-2S]-[ferredoxin] + 2 S-adenosyl-L-methionine = (sulfur carrier)-H + biotin + 2 5'-deoxyadenosine + 2 L-methionine + 2 oxidized [2Fe-2S]-[ferredoxin] (RHEA:22060)
Cofactors recorded on its proteins: [4Fe-4S] cluster (593), [2Fe-2S] cluster (593), pyridoxal 5'-phosphate (5)
Pathways recorded on its proteins:
- Cofactor biosynthesis; biotin biosynthesis; biotin from 7,8-diaminononanoate (593)
- Cofactor biosynthesis; biotin biosynthesis; 7,8-diaminononanoate from 8-amino-7-oxononanoate (SAM route) (5)

Swiss-Prot proteins (593 in 589 organisms):
- Acaryochloris marina (strain MBIC 11017): bioB (B0CC69)
- Acetivibrio thermocellus (strain ATCC 27405 / DSM 1237 / JCM 9322 / NBRC 103400 / NCIMB 10682 / NRRL B-4536 / VPI 7372) (Clostridium thermocellum): bioB (A3DBD3)
- Acidiphilium cryptum (strain JF-5): bioB (A5FZN9)
- Acidithiobacillus ferrooxidans (strain ATCC 23270 / DSM 14882 / CIP 104768 / NCIMB 8455) (Ferrobacillus ferrooxidans (strain ATCC 23270)): bioB (B7J403)
- Acidithiobacillus ferrooxidans (strain ATCC 53993 / BNL-5-31) (Leptospirillum ferrooxidans (ATCC 53993)): bioB (B5ELR8)
- Acidothermus cellulolyticus (strain ATCC 43068 / DSM 8971 / 11B): bioB (A0LTP8)
- Acidovorax ebreus (strain TPSY) (Diaphorobacter sp. (strain TPSY)): bioB (B9MJH4)
- Acidovorax sp. (strain JS42): bioB (A1W7J6)
- Acinetobacter baumannii (strain AB0057): bioB (B7I4I4)
- Acinetobacter baumannii (strain AB307-0294): bioB (B7H3S4)
- Acinetobacter baumannii (strain ACICU): bioB (B2HYX9)
- Acinetobacter baumannii (strain ATCC 17978 / DSM 105126 / CIP 53.77 / LMG 1025 / NCDC KC755 / 5377): bioB (A3M4U4)
- Acinetobacter baumannii (strain AYE): bioB (B0VCA8)
- Acinetobacter baumannii (strain SDF): bioB (B0VR41)
- Acinetobacter baylyi (strain ATCC 33305 / BD413 / ADP1): bioB (Q6FAP9)
- Acinetobacter calcoaceticus: bioB (Q93GG2)
- Actinobacillus pleuropneumoniae serotype 3 (strain JL03): bioB (B0BS22)
- Actinobacillus pleuropneumoniae serotype 5b (strain L20): bioB (A3MYI9)
- Actinobacillus pleuropneumoniae serotype 7 (strain AP76): bioB (B3GZV8)
- Actinobacillus succinogenes (strain ATCC 55618 / DSM 22257 / CCUG 43843 / 130Z): bioB (A6VNF1)
- Aeromonas hydrophila subsp. hydrophila (strain ATCC 7966 / DSM 30187 / BCRC 13018 / CCUG 14551 / JCM 1027 / KCTC 2358 / NCIMB 9240 / NCTC 8049): bioB (A0KIC6)
- Aeromonas salmonicida (strain A449): bioB (A4SPR7)
- Afipia carboxidovorans (strain ATCC 49405 / DSM 1227 / KCTC 32145 / OM5) (Oligotropha carboxidovorans): bioB (B6JDD7)
- Agrobacterium fabrum (strain C58 / ATCC 33970) (Agrobacterium tumefaciens (strain C58)): bioB (A9CFX5)
- Akkermansia muciniphila (strain ATCC BAA-835 / DSM 22959 / JCM 33894 / BCRC 81048 / CCUG 64013 / CIP 107961 / Muc): bioB (B2UNW0)
- Albidiferax ferrireducens (strain ATCC BAA-621 / DSM 15236 / T118) (Rhodoferax ferrireducens): bioB (Q21W43)
- Alcanivorax borkumensis (strain ATCC 700651 / DSM 11573 / NCIMB 13689 / SK2): bioB (Q0VMD0)
- Aliarcobacter butzleri (strain RM4018) (Arcobacter butzleri): bioB (A8EWX7)
- Aliivibrio fischeri (strain ATCC 700601 / ES114) (Vibrio fischeri): bioB (B1WN69)
- Aliivibrio fischeri (strain MJ11) (Vibrio fischeri): bioB (B5EUQ0)
- Aliivibrio salmonicida (strain LFI1238) (Vibrio salmonicida (strain LFI1238)): bioB (B6ESC7)
- Alkalilimnicola ehrlichii (strain ATCC BAA-1101 / DSM 17681 / MLHE-1): bioB (Q0A5W1)
- Alkaliphilus metalliredigens (strain QYMF): bioB (A6TT61)
- Alteromonas mediterranea (strain DSM 17117 / CIP 110805 / LMG 28347 / Deep ecotype): bioB (B4S0P9)
- Anaeromyxobacter dehalogenans (strain 2CP-C): bioB (Q2IF61)
- Anaeromyxobacter dehalogenans (strain ATCC BAA-258 / DSM 21875 / 2CP-1): bioB (B8J638)
- Anaeromyxobacter sp. (strain Fw109-5): bioB (A7HG97)
- Anaeromyxobacter sp. (strain K): bioB (B4UCB2)
- Anaplasma marginale (strain Florida): bioB (B9KGM2)
- Anaplasma marginale (strain St. Maries): bioB (Q5PA14)
- Anaplasma phagocytophilum (strain HZ): bioB (Q2GLB4)
- Anoxybacillus flavithermus (strain DSM 21510 / WK1): bioB (B7GKT8)
- Aquifex aeolicus (strain VF5): bioB (O67104)
- Arabidopsis thaliana (Mouse-ear cress): BIO2 (P54967)
- Aromatoleum aromaticum (strain DSM 19018 / LMG 30748 / EbN1) (Azoarcus sp. (strain EbN1)): bioB (Q5P7M6)
- Arthrobacter sp. (strain FB24): bioB (A0JTA3)
- Aspergillus nidulans (strain FGSC A4 / ATCC 38163 / CBS 112.46 / NRRL 194 / M139) (Emericella nidulans): bioB (Q5AYI7)
- Azoarcus olearius: bioB (A1K9C8)
- Azorhizobium caulinodans (strain ATCC 43989 / DSM 5975 / JCM 20966 / LMG 6465 / NBRC 14845 / NCIMB 13405 / ORS 571): bioB (A8IJU8)
- Bacillus amyloliquefaciens (Bacillus velezensis): bioB (Q70JZ1)
- Bacillus anthracis: bioB (Q81MB3)
- Bacillus cereus (strain AH187): bioB (B7HNN1)
- Bacillus cereus (strain AH820): bioB (B7JLW9)
- Bacillus cereus (strain ATCC 10987 / NRS 248): bioB (Q731I2)
- Bacillus cereus (strain ATCC 14579 / DSM 31 / CCUG 7414 / JCM 2152 / NBRC 15305 / NCIMB 9373 / NCTC 2599 / NRRL B-3711): bioB (Q818X3)
- Bacillus cereus (strain B4264): bioB (B7HAY7)
- Bacillus cereus (strain G9842): bioB (B7IWM8)
- Bacillus cereus (strain Q1): bioB (B9IWX7)
- Bacillus cereus (strain ZK / E33L): bioB (Q635G7)
- Bacillus cytotoxicus (strain DSM 22905 / CIP 110041 / 391-98 / NVH 391-98): bioB (A7GSD8)
- Bacillus licheniformis (strain ATCC 14580 / DSM 13 / JCM 2505 / CCUG 7422 / NBRC 12200 / NCIMB 9375 / NCTC 10341 / NRRL NRS-1264 / Gibson 46): bioB (Q65MK9)
- Bacillus mycoides (strain KBAB4) (Bacillus weihenstephanensis): bioB (A9VG53)
- Bacillus pumilus (strain SAFR-032): bioB (A8FGR8)
- Bacillus subtilis (strain 168): bioB (P53557)
- Bacillus subtilis subsp. natto: bioB (Q8KZM7)
- Bacillus thuringiensis (strain Al Hakam): bioB (A0RIB6)
- Bacillus thuringiensis subsp. konkukian (strain 97-27): bioB (Q6HE51)
- Bacillus velezensis (strain DSM 23117 / BGSC 10A6 / LMG 26770 / FZB42) (Bacillus amyloliquefaciens subsp. plantarum): bioB (A7Z5B2)
- Bacteroides fragilis (strain 638R): bioB (E1WTS4)
- Bacteroides fragilis (strain ATCC 25285 / DSM 2151 / CCUG 4856 / JCM 11019 / LMG 10263 / NCTC 9343 / Onslow / VPI 2553 / EN-2): bioB (Q5LEY1)
- Bacteroides fragilis (strain YCH46): bioB (Q64VX4)
- Bacteroides helcogenes (strain ATCC 35417 / DSM 20613 / JCM 6297 / CCUG 15421 / P 36-108): bioB (E6SRG2)
- Bacteroides thetaiotaomicron (strain ATCC 29148 / DSM 2079 / JCM 5827 / CCUG 10774 / NCTC 10582 / VPI-5482 / E50): bioB (Q8A7T2)
- Baumannia cicadellinicola subsp. Homalodisca coagulata: bioB (Q1LTL8)
- Beijerinckia indica subsp. indica (strain ATCC 9039 / DSM 1715 / NCIMB 8712): bioB (B2IEZ6)
- Bordetella avium (strain 197N): bioB (Q2KWF1)
- Bordetella bronchiseptica (strain ATCC BAA-588 / NCTC 13252 / RB50) (Alcaligenes bronchisepticus): bioB (Q7WMQ3)
- Bordetella parapertussis (strain 12822 / ATCC BAA-587 / NCTC 13253): bioB (Q7WB85)
- Bordetella pertussis (strain Tohama I / ATCC BAA-589 / NCTC 13251): bioB (Q7VVF1)
- Bordetella petrii (strain ATCC BAA-461 / DSM 12804 / CCUG 43448 / CIP 107267 / Se-1111R): bioB (A9I023)
- Brachyspira hyodysenteriae (strain ATCC 49526 / WA1): bioB (C0QVM0)
- Bradyrhizobium diazoefficiens (strain JCM 10833 / BCRC 13528 / IAM 13628 / NBRC 14792 / USDA 110): bioB (Q9AMS7)
- Bradyrhizobium sp. (strain BTAi1 / ATCC BAA-1182): bioB (A5EFG5)
- Bradyrhizobium sp. (strain ORS 278): bioB (A4YQS3)
- Brucella abortus (strain 2308): bioB (Q2YKB8)
- Brucella abortus (strain S19): bioB (B2SBF0)
- Brucella abortus biovar 1 (strain 9-941): bioB (Q577P8)
- Brucella anthropi (strain ATCC 49188 / DSM 6882 / CCUG 24695 / JCM 21032 / LMG 3331 / NBRC 15819 / NCTC 12168 / Alc 37) (Ochrobactrum anthropi): bioB (A6X2S8)
- Brucella canis (strain ATCC 23365 / NCTC 10854 / RM-666): bioB (A9MBD6)
- Brucella melitensis biotype 1 (strain ATCC 23456 / CCUG 17765 / NCTC 10094 / 16M): bioB (Q8YBW1)
- Brucella melitensis biotype 2 (strain ATCC 23457): bioB (C0RL26)
- Brucella ovis (strain ATCC 25840 / 63/290 / NCTC 10512): bioB (A5VUG1)
- Brucella suis (strain ATCC 23445 / NCTC 10510): bioB (A9WYH2)
- Brucella suis biovar 1 (strain 1330): bioB (Q8FWG3)
- Buchnera aphidicola subsp. Acyrthosiphon pisum (strain 5A): bioB (B8D983)
- Buchnera aphidicola subsp. Acyrthosiphon pisum (strain APS) (Acyrthosiphon pisum symbiotic bacterium): bioB (P57378)
- Buchnera aphidicola subsp. Acyrthosiphon pisum (strain Tuc7): bioB (B8D7I5)
- Buchnera aphidicola subsp. Baizongia pistaciae (strain Bp): bioB (Q89AK5)
- Buchnera aphidicola subsp. Schizaphis graminum (strain Sg): bioB (Q8K9P1)
- Burkholderia ambifaria (strain ATCC BAA-244 / DSM 16087 / CCUG 44356 / LMG 19182 / AMMD) (Burkholderia cepacia (strain AMMD)): bioB (Q0BBD4)
- Burkholderia ambifaria (strain MC40-6): bioB (B1YNS2)
- Burkholderia cenocepacia (strain ATCC BAA-245 / DSM 16553 / LMG 16656 / NCTC 13227 / J2315 / CF5610) (Burkholderia cepacia (strain J2315)): bioB (B4E9L4)
- Burkholderia cenocepacia (strain HI2424): bioB (A0KB05)
- Burkholderia lata (strain ATCC 17760 / DSM 23089 / LMG 22485 / NCIMB 9086 / R18194 / 383): bioB (Q39CE4)
- Burkholderia mallei (strain ATCC 23344): bioB (Q62MW9)
- Burkholderia mallei (strain NCTC 10229): bioB (A2S7R3)
- Burkholderia mallei (strain NCTC 10247): bioB (A3MNG1)
- Burkholderia mallei (strain SAVP1): bioB (A1V817)
- Burkholderia multivorans (strain ATCC 17616 / 249): bioB (A9AE44)
- Burkholderia orbicola (strain AU 1054): bioB (Q1BT34)
- Burkholderia orbicola (strain MC0-3): bioB (B1JZE1)
- Burkholderia pseudomallei (strain 1106a): bioB (A3NQS1)
- Burkholderia pseudomallei (strain 1710b): bioB (Q3JWR8)
- Burkholderia pseudomallei (strain 668): bioB (A3N520)
- Burkholderia pseudomallei (strain K96243): bioB (Q63Y25)
- Burkholderia thailandensis (strain ATCC 700388 / DSM 13276 / CCUG 48851 / CIP 106301 / E264): bioB (Q2T1Q4)
- Burkholderia vietnamiensis (strain G4 / LMG 22486) (Burkholderia cepacia (strain R1808)): bioB (A4JIB7)
- Caldicellulosiruptor bescii (strain ATCC BAA-1888 / DSM 6725 / KCTC 15123 / Z-1320) (Anaerocellum thermophilum): bioB (B9MP50)
- Caldicellulosiruptor saccharolyticus (strain ATCC 43494 / DSM 8903 / Tp8T 6331): bioB (A4XGB8)
- Campylobacter concisus (strain 13826): bioB (A7ZFR4)
- Campylobacter curvus (strain 525.92): bioB (A7H0I4)
- Campylobacter fetus subsp. fetus (strain 82-40): bioB (A0RME8)
- Campylobacter hominis (strain ATCC BAA-381 / DSM 21671 / CCUG 45161 / LMG 19568 / NCTC 13146 / CH001A): bioB (A7I1A0)
- Campylobacter jejuni (strain RM1221): bioB (Q5HSB2)
- Campylobacter jejuni subsp. doylei (strain ATCC BAA-1458 / RM4099 / 269.97): bioB (A7H632)
- Campylobacter jejuni subsp. jejuni serotype O:2 (strain ATCC 700819 / NCTC 11168): bioB (Q0P7U6)
- Campylobacter jejuni subsp. jejuni serotype O:23/36 (strain 81-176): bioB (A1W1T3)
- Campylobacter jejuni subsp. jejuni serotype O:6 (strain 81116 / NCTC 11828): bioB (A8FNZ2)
- Campylobacter lari (strain RM2100 / D67 / ATCC BAA-1060): bioB (B9KEN8)
- Carboxydothermus hydrogenoformans (strain ATCC BAA-161 / DSM 6008 / Z-2901): bioB (Q3ADP5)
- Caulobacter sp. (strain K31): bioB (B0T1Y4)
- Caulobacter vibrioides (strain ATCC 19089 / CIP 103742 / CB 15) (Caulobacter crescentus): bioB (Q9A2N5)
- Caulobacter vibrioides (strain NA1000 / CB15N) (Caulobacter crescentus): bioB (B8H640)
- Cellvibrio japonicus (strain Ueda107) (Pseudomonas fluorescens subsp. cellulosa): bioB (B3PI87)
- Cenarchaeum symbiosum (strain A): bioB (A0RW96)
- Cereibacter sphaeroides (strain ATCC 17023 / DSM 158 / JCM 6121 / CCUG 31486 / LMG 2827 / NBRC 12203 / NCIMB 8253 / ATH 2.4.1.) (Rhodobacter sphaeroides): bioB (Q3J561)
- Cereibacter sphaeroides (strain ATCC 17029 / ATH 2.4.9) (Rhodobacter sphaeroides): bioB (A3PH74)
- Cereibacter sphaeroides (strain KD131 / KCTC 12085) (Rhodobacter sphaeroides): bioB (B9KM96)
- Chlamydia abortus (strain DSM 27085 / S26/3) (Chlamydophila abortus): bioB (Q5L5F9)
- Chlamydia felis (strain Fe/C-56) (Chlamydophila felis): bioB (Q255G8)
- Chlamydia pneumoniae (Chlamydophila pneumoniae): bioB (Q9Z6L5)
- Chlorobaculum parvum (strain DSM 263 / NCIMB 8327) (Chlorobium vibrioforme subsp. thiosulfatophilum): bioB (B3QLR7)
- Chlorobaculum tepidum (strain ATCC 49652 / DSM 12025 / NBRC 103806 / TLS) (Chlorobium tepidum): bioB (Q8KGB6)
- Chlorobium chlorochromatii (strain CaD3): bioB (Q3ANX4)
- Chlorobium limicola (strain DSM 245 / NBRC 103803 / 6330): bioB (B3EI42)
- Chlorobium luteolum (strain DSM 273 / BCRC 81028 / 2530) (Pelodictyon luteolum): bioB (Q3B169)
- Chlorobium phaeobacteroides (strain BS1): bioB (B3EPW2)
- Chlorobium phaeobacteroides (strain DSM 266 / SMG 266 / 2430): bioB (A1BCQ5)
- Chlorobium phaeovibrioides (strain DSM 265 / 1930) (Prosthecochloris vibrioformis (strain DSM 265)): bioB (A4SGW2)
- Christiangramia forsetii (strain DSM 17595 / CGMCC 1.15422 / KT0803) (Gramella forsetii): bioB (A0M7A9)
- Chromobacterium violaceum (strain ATCC 12472 / DSM 30191 / JCM 1249 / CCUG 213 / NBRC 12614 / NCIMB 9131 / NCTC 9757 / MK): bioB (Q7NPW1)
- Chromohalobacter israelensis (strain ATCC BAA-138 / DSM 3043 / CIP 106854 / NCIMB 13768 / 1H11) (Chromohalobacter salexigens): bioB (Q1QYD5)
- Citrifermentans bemidjiense (strain ATCC BAA-1014 / DSM 16622 / JCM 12645 / Bem) (Geobacter bemidjiensis): bioB (B5ECN1)
- Citrobacter freundii: bioB (P12997)
- Citrobacter koseri (strain ATCC BAA-895 / CDC 4225-83 / SGSC4696): bioB (A8AJ12)
- Clostridioides difficile (strain 630) (Peptoclostridium difficile): bioB (Q18D35)
- Clostridium acetobutylicum (strain ATCC 824 / DSM 792 / JCM 1419 / IAM 19013 / LMG 5710 / NBRC 13948 / NRRL B-527 / VKM B-1787 / 2291 / W): bioB (Q97MI6)
- Clostridium beijerinckii (strain ATCC 51743 / NCIMB 8052) (Clostridium acetobutylicum): bioB (A6LUQ4)
- Clostridium botulinum (strain ATCC 19397 / Type A): bioB (A7FVS6)
- Clostridium botulinum (strain Alaska E43 / Type E3): bioB (B2V167)
- Clostridium botulinum (strain Eklund 17B / Type B): bioB (B2TL73)
- Clostridium botulinum (strain Hall / ATCC 3502 / NCTC 13319 / Type A): bioB (A5I427)
- Clostridium botulinum (strain Langeland / NCTC 10281 / Type F): bioB (A7GFJ9)
- Clostridium botulinum (strain Loch Maree / Type A3): bioB (B1KW08)
- Clostridium botulinum (strain Okra / Type B1): bioB (B1IHH9)
- Clostridium kluyveri (strain NBRC 12016): bioB (B9E2A2)
- Clostridium novyi (strain NT): bioB (A0PYU9)
- Clostridium perfringens (strain 13 / Type A): bioB (Q8XK59)
- Clostridium perfringens (strain ATCC 13124 / DSM 756 / JCM 1290 / NCIMB 6125 / NCTC 8237 / Type A): bioB (Q0TQ59)
- Clostridium tetani (strain Massachusetts / E88): bioB (Q899M1)
- Colwellia psychrerythraea (strain 34H / ATCC BAA-681) (Vibrio psychroerythus): bioB (Q481G0)
- Corynebacterium diphtheriae (strain ATCC 700971 / NCTC 13129 / Biotype gravis): bioB1 (Q6NKC7), bioB2 (Q6NHL3)
- Corynebacterium efficiens (strain DSM 44549 / YS-314 / AJ 12310 / JCM 11189 / NBRC 100395): bioB (Q8FUD1)
- Corynebacterium glutamicum (strain ATCC 13032 / DSM 20300 / JCM 1318 / BCRC 11384 / CCUG 27702 / LMG 3730 / NBRC 12168 / NCIMB 10025 / NRRL B-2784 / 534): bioB (P46396)
- Corynebacterium glutamicum (strain R): bioB (A4QA10)
- Corynebacterium jeikeium (strain K411): bioB (Q4JWG3)
- Corynebacterium urealyticum (strain ATCC 43042 / DSM 7109): bioB (B1VF77)
- Coxiella burnetii (strain CbuG_Q212) (Coxiella burnetii (strain Q212)): bioB (B6J074)
- Coxiella burnetii (strain CbuK_Q154) (Coxiella burnetii (strain Q154)): bioB (B6J725)
- Coxiella burnetii (strain Dugway 5J108-111): bioB (A9KG71)
- Coxiella burnetii (strain RSA 331 / Henzerling II): bioB (A9NCS0)
- Coxiella burnetii (strain RSA 493 / Nine Mile phase I): bioB (Q83CU5)
- Crocosphaera subtropica (strain ATCC 51142 / BH68) (Cyanothece sp. (strain ATCC 51142)): bioB (B1WTI3)
- Cronobacter sakazakii (strain ATCC BAA-894) (Enterobacter sakazakii): bioB (A7MJ03)
- Cupriavidus metallidurans (strain ATCC 43123 / DSM 2839 / NBRC 102507 / CH34) (Ralstonia metallidurans): bioB (Q1LS73)
- Cupriavidus necator (strain ATCC 17699 / DSM 428 / KCTC 22496 / NCIMB 10442 / H16 / Stanier 337) (Ralstonia eutropha): bioB (Q0KF86)
- Cupriavidus pinatubonensis (strain JMP 134 / LMG 1197) (Cupriavidus necator (strain JMP 134)): bioB (Q477A1)
- Cupriavidus taiwanensis (strain DSM 17343 / BCRC 17206 / CCUG 44338 / CIP 107171 / LMG 19424 / R1) (Ralstonia taiwanensis (strain LMG 19424)): bioB (B2AGA0)
- Cutibacterium acnes (strain DSM 16379 / KPA171202) (Propionibacterium acnes): bioB (Q6A7V7)
- Cyanothece sp. (strain PCC 7425 / ATCC 29141): bioB (B8HPP0)
- Cytophaga hutchinsonii (strain ATCC 33406 / DSM 1761 / CIP 103989 / NBRC 15051 / NCIMB 9469 / D465): bioB (Q11S94)
- Dechloromonas aromatica (strain RCB): bioB (Q47IF6)
- Delftia acidovorans (strain DSM 14801 / SPH-1): bioB (A9C2R2)
- Desulfatibacillum aliphaticivorans: bioB (B8FHQ1)
- Desulforamulus reducens (strain ATCC BAA-1160 / DSM 100696 / MI-1) (Desulfotomaculum reducens): bioB (A4J1M3)
- Desulforudis audaxviator (strain MP104C): bioB (B1I4G4)
- Desulfosudis oleivorans (strain DSM 6200 / JCM 39069 / Hxd3) (Desulfococcus oleovorans): bioB (A8ZUS9)
- Desulfotalea psychrophila (strain LSv54 / DSM 12343): bioB (Q6AK48)
- Desulfovibrio desulfuricans (strain ATCC 27774 / DSM 6949 / MB): bioB (B8J0C6)
- Ectopseudomonas mendocina (strain ymp) (Pseudomonas mendocina): bioB (A4XZR9)
- Ehrlichia canis (strain Jake): bioB (Q3YRG6)
- Ehrlichia chaffeensis (strain ATCC CRL-10679 / Arkansas): bioB (Q2GHB1)
- Ehrlichia ruminantium (strain Gardel): bioB (Q5FFY2)
- Ehrlichia ruminantium (strain Welgevonden): bioB (Q5HAN0)
- Ehrlichia sennetsu (strain ATCC VR-367 / Miyayama) (Neorickettsia sennetsu): bioB (Q2GDF4)
- Endomicrobium trichonymphae: bioB (B1GYW9)
- Enterobacter sp. (strain 638): bioB (A4W8B7)
- Erwinia tasmaniensis (strain DSM 17950 / CFBP 7177 / CIP 109463 / NCPPB 4357 / Et1/99): bioB (B2VBT9)
- Erythrobacter litoralis (strain HTCC2594): bioB (Q2NB65)
- Escherichia coli (strain 55989 / EAEC): bioB (B7LC57)
- Escherichia coli (strain ATCC 8739 / DSM 1576 / NBRC 3972 / NCIMB 8545 / WDCM 00012 / Crooks): bioB (B1IXJ3)
- Escherichia coli (strain K12 / DH10B): bioB (B1X7A5)
- Escherichia coli (strain K12): bioB (P12996)
- Escherichia coli (strain SE11): bioB (B6I7S9)
- Escherichia coli (strain SMS-3-5 / SECEC): bioB (B1LM66)
- Escherichia coli (strain UTI89 / UPEC): bioB (Q1REF5)
- Escherichia coli O127:H6 (strain E2348/69 / EPEC): bioB (B7ULX2)
- Escherichia coli O139:H28 (strain E24377A / ETEC): bioB (A7ZJI4)
- Escherichia coli O157:H7: bioB (Q8X825)
- Escherichia coli O157:H7 (strain EC4115 / EHEC): bioB (B5YRL4)
- Escherichia coli O17:K52:H18 (strain UMN026 / ExPEC): bioB (B7NA74)
- Escherichia coli O1:K1 / APEC: bioB (A1A917)
- Escherichia coli O45:K1 (strain S88 / ExPEC): bioB (B7MGN3)
- Escherichia coli O6:H1 (strain CFT073 / ATCC 700928 / UPEC): bioB (Q8FJQ3)
- Escherichia coli O6:K15:H31 (strain 536 / UPEC): bioB (Q0TJS3)
- Escherichia coli O7:K1 (strain IAI39 / ExPEC): bioB (B7NNK5)
- Escherichia coli O8 (strain IAI1): bioB (B7M747)
- Escherichia coli O81 (strain ED1a): bioB (B7MQM8)
- Escherichia coli O9:H4 (strain HS): bioB (A7ZY31)
- Escherichia fergusonii (strain ATCC 35469 / DSM 13698 / CCUG 18766 / IAM 14443 / JCM 21226 / LMG 7866 / NBRC 102419 / NCTC 12128 / CDC 0568-73): bioB (B7LJY8)
- Flavobacterium johnsoniae (strain ATCC 17061 / DSM 2064 / JCM 8514 / BCRC 14874 / CCUG 350202 / NBRC 14942 / NCIMB 11054 / UW101) (Cytophaga johnsonae): bioB (A5FLT1)
- Flavobacterium psychrophilum (strain ATCC 49511 / DSM 21280 / CIP 103535 / JIP02/86): bioB (A6GW77)
- Francisella philomiragia subsp. philomiragia (strain ATCC 25017 / CCUG 19701 / FSC 153 / O#319-036): bioB (B0U0S3)
- Francisella tularensis subsp. holarctica (strain FTNF002-00 / FTA): bioB (A7NCW7)
- Francisella tularensis subsp. holarctica (strain LVS): bioB (Q2A2V9)
- Francisella tularensis subsp. holarctica (strain OSU18): bioB (Q0BLD5)
- Francisella tularensis subsp. mediasiatica (strain FSC147): bioB (B2SGE3)
- Francisella tularensis subsp. novicida (strain ATCC 15482 / CCUG 33449 / U112): bioB (A0Q638)
- Francisella tularensis subsp. tularensis (strain FSC 198): bioB (Q14HR4)
- Francisella tularensis subsp. tularensis (strain SCHU S4 / Schu 4): bioB (Q5NGB2)
- Francisella tularensis subsp. tularensis (strain WY96-3418): bioB (A4IXP5)
- Frankia alni (strain DSM 45986 / CECT 9034 / ACN14a): bioB (Q0RD46)
- Frankia casuarinae (strain DSM 45818 / CECT 9043 / HFP020203 / CcI3): bioB1 (Q2J6H8), bioB2 (Q2J5A7)
- Fusobacterium nucleatum subsp. nucleatum (strain ATCC 25586 / DSM 15643 / BCRC 10681 / CIP 101130 / JCM 8532 / KCTC 2640 / LMG 13131 / VPI 4355): bioB (Q8REU0)
- Geobacillus kaustophilus (strain HTA426): bioB (Q5KZN1)
- Geobacillus thermodenitrificans (strain NG80-2): bioB (A4IN84)
- Geobacter metallireducens (strain ATCC 53774 / DSM 7210 / GS-15): bioB (Q39VB0)
- Geobacter sulfurreducens (strain ATCC 51573 / DSM 12127 / PCA): bioB (Q74CT7)
- Geotalea daltonii (strain DSM 22248 / JCM 15807 / FRC-32) (Geobacter daltonii): bioB (B9M305)
- Geotalea uraniireducens (strain Rf4) (Geobacter uraniireducens): bioB (A5G3Q7)
- Gillisella ampelina (strain ATCC BAA-846 / DSM 112012 / S4) (Agrobacterium vitis): bioB (B9JYY6)
- Glaesserella parasuis serovar 5 (strain SH0165) (Haemophilus parasuis): bioB (B8F6C9)
- Gloeobacter violaceus (strain ATCC 29082 / PCC 7421): bioB (Q7NDA8)
- Gloeothece citriformis (strain PCC 7424) (Cyanothece sp. (strain PCC 7424)): bioB (B7KFJ9)
- Gluconacetobacter diazotrophicus (strain ATCC 49037 / DSM 5601 / CCUG 37298 / CIP 103539 / LMG 7603 / PAl5): bioB (A9HRF2)
- Gluconobacter oxydans (strain 621H) (Gluconobacter suboxydans): bioB (Q5FPC9)
- Granulibacter bethesdensis (strain ATCC BAA-1260 / CGDNIH1): bioB (Q0BUV5)
- Haemophilus ducreyi (strain 35000HP / ATCC 700724): bioB (Q7VMH0)
- Haemophilus influenzae (strain 86-028NP): bioB (Q4QLQ0)
- Haemophilus influenzae (strain ATCC 51907 / DSM 11121 / KW20 / Rd): bioB (P44987)
- Haemophilus influenzae (strain PittEE): bioB (A5UD65)
- Haemophilus influenzae (strain PittGG): bioB (A5UIF3)
- Hahella chejuensis (strain KCTC 2396): bioB (Q2SBD4)
- Halalkalibacterium halodurans (strain ATCC BAA-125 / DSM 18197 / FERM 7344 / JCM 9153 / C-125) (Bacillus halodurans): bioB (Q9KC26)
- Halorhodospira halophila (strain DSM 244 / SL1) (Ectothiorhodospira halophila (strain DSM 244 / SL1)): bioB (A1WVM7)
- Helicobacter acinonychis (strain Sheeba): bioB (Q17VA0)
- Helicobacter hepaticus (strain ATCC 51449 / 3B1): bioB (Q7VFE6)
- Helicobacter pylori (strain ATCC 700392 / 26695) (Campylobacter pylori): bioB (O25956)
- Helicobacter pylori (strain DSM 105292 / G27): bioB (B5Z928)
- Helicobacter pylori (strain HPAG1): bioB (Q1CRM5)
- Helicobacter pylori (strain J99 / ATCC 700824) (Campylobacter pylori J99): bioB (Q9ZJK8)
- Helicobacter pylori (strain P12): bioB (B6JNP9)
- Helicobacter pylori (strain Shi470): bioB (B2UVE8)
- Heliobacterium modesticaldum (strain ATCC 51547 / Ice1): bioB (B0TE53)
- Herminiimonas arsenicoxydans: bioB (A4G1F1)
- Histophilus somni (strain 129Pt) (Haemophilus somnus): bioB (Q0I355)
- Histophilus somni (strain 2336) (Haemophilus somnus): bioB (B0UUK6)
- Hydrogenobaculum sp. (strain Y04AAS1): bioB (B4U973)
- Hydrogenovibrio crunogenus (strain DSM 25203 / XCL-2) (Thiomicrospira crunogena): bioB (Q31E55)
- Hyphomonas neptunium (strain ATCC 15444): bioB (Q0C661)
- Idiomarina loihiensis (strain ATCC BAA-735 / DSM 15497 / L2-TR): bioB (Q5QZ16)
- Janthinobacterium sp. (strain Marseille) (Minibacterium massiliensis): bioB (A6SU66)
- Klebsiella pneumoniae subsp. pneumoniae (strain ATCC 700721 / MGH 78578): bioB (A6T6L5)
- Klebsiella variicola (strain 342) (Klebsiella pneumoniae): bioB (B5XZ75)
- Kocuria rhizophila (strain ATCC 9341 / DSM 348 / NBRC 103217 / DC2201): bioB (B2GLQ7)
- Lawsonia intracellularis (strain PHE/MN1-00): bioB (Q1MRA1)
- Legionella pneumophila (strain Corby): bioB (A5IBW2)

This is EC 2.8.1.6, biotin synthase.
Class: Transferases (EC 2.-.-.-) > Transferring sulfur-containing groups (EC 2.8.-.-) > Sulfurtransferases (EC 2.8.1.-)
Comments:
- The enzyme binds a [4Fe-4S] and a [2Fe-2S] cluster.
- In every reaction cycle, the enzyme consumes two molecules of AdoMet, each producing 5'-deoxyadenosine and 4,5-secobiotin.
- Reaction with another equivalent of AdoMet results in abstraction of the C6 methylene pro-S hydrogen atom from 4,5-secobiotin, and the resulting carbon radical is quenched via formation of an intramolecular C-S bond, thus closing the biotin thiophane ring.
- The sulfur donor is believed to be the [2Fe-2S] cluster, which is sacrificed in the process, so that in vitro the reaction is a single turnover.
- In vivo, the [2Fe-2S] cluster can be reassembled by the Isc or Suf iron-sulfur cluster assembly systems, to allow further catalysis. (part 1 of 2)
